ZNF569: pathway-derived functional interactions
Reactome functional interaction network. Organism: Homo sapiens.

ZNF569 is acted on by [expression control] SIX5.